Organism: Homo sapiens

Regulation collected from pathway and interaction resources:
- CGB8 (Choriogonadotropin subunit beta 3) activates [this gene product] [CellTalkDB, Fantom5, Guide2Pharma, HINT, HPMR, HPRD, Ramilowski2015, Wang, connectomeDB2020, iTALK; PMID 24554412, 26441830, 12727981, 1922095, 34552239, 2254302, 10446903]
- CGA (Glycoprotein hormones alpha chain) activates [this gene product] [CellCall, CellChatDB, CellTalkDB, Fantom5, Guide2Pharma, HINT, HPMR, HPRD, KEGG, Ramilowski2015, STRING, Wang, connectomeDB2020, iTALK, scConnect; PMID 10342833, 12727981, 1922095, 34552239]
- LHB (Lutropin subunit beta) activates [this gene product] [CellChatDB, CellPhoneDB, CellTalkDB, Fantom5, Guide2Pharma, HPMR, HPRD, Ramilowski2015, SIGNOR, STRING, Wang, connectomeDB2020, iTALK, scConnect; PMID 1922095, 12727981, 3470775, 10446903]
- GNAI2 (Guanine nucleotide-binding protein G(i) subunit alpha-2) acts on [this gene product] [CellTalkDB, Cellinker, EMBRACE, Fantom5, HPRD, Ramilowski2015, connectomeDB2020, iTALK; PMID 10493819]
- GNAS (Neuroendocrine secretory protein 55) acts on [this gene product] [CellTalkDB, Cellinker, EMBRACE, Fantom5, HPRD, Ramilowski2015, connectomeDB2020, iTALK; PMID 10493819]
- GNAS (Protein ALEX) acts on [this gene product] [CellTalkDB, Cellinker, EMBRACE, Fantom5, HPRD, Ramilowski2015, connectomeDB2020, iTALK; PMID 10493819]
- GNAS (Guanine nucleotide-binding protein G(s) subunit alpha isoforms short) acts on [this gene product] [CellTalkDB, Cellinker, EMBRACE, Fantom5, HPRD, Ramilowski2015, connectomeDB2020, iTALK; PMID 10493819]
- GNAS (Guanine nucleotide-binding protein G(s) subunit alpha isoforms XLas) acts on [this gene product] [CellTalkDB, Cellinker, EMBRACE, Fantom5, HPRD, Ramilowski2015, connectomeDB2020, iTALK; PMID 10493819]
- SP1 (Transcription factor Sp1) activates [this gene product] [SPIKE; PMID 12972613]
- Signalling regulators without a cited paper, each acts on [this gene product]: CGA+CGB1, CGA+CGB2, CGA+CGB7, CGA+CGB8 [CellPhoneDB]
- Signalling regulators without a cited paper, each activates [this gene product]: CGA+LHB [CellPhoneDB, KEGG-MEDICUS]; GNRH1 [KEGG]
- SP1 (Transcription factor Sp1) induces transcription of [this gene product] [DoRothEA-A, ExTRI, HTRI, HTRIdb, RegNetwork, TFactS, TRED, TRRD, DoRothEA confidence A; PMID 10491299, 12972613, 16943418, 8756564]
- NR2C2 (Nuclear receptor subfamily 2 group C member 2) induces transcription of [this gene product] [ExTRI, GOA, SIGNOR, TRRUST, DoRothEA confidence D; PMID 10644740, 11682620, 18174360]
- NR2F1 (COUP transcription factor 1) represses transcription of [this gene product] [DoRothEA-A, ExTRI, GOA, SIGNOR, TFactS, TRRD, TRRUST, DoRothEA confidence A; PMID 10644740, 11682620, 12972613]
- NR2F6 (Nuclear receptor subfamily 2 group F member 6) represses transcription of [this gene product] [DoRothEA-A, SIGNOR, TFactS, TRRD, TRRUST, DoRothEA confidence A; PMID 10644740, 11682620]
- FOXP3 (Forkhead box protein P3) regulates transcription of [this gene product] [HTRIdb; PMID 20554955]
- Transcription factors without a cited paper, each regulates transcription of [this gene product]: STAT3 [HOCOMOCO, KEGG, DoRothEA confidence C]
- hsa-miR-513a-3p targets the mRNA of [this gene product] [miRTarBase; PMID 24747085]
- Small molecules without a cited paper, each acts on [this gene product]: 10348973, 5311128 [CancerDrugsDB]
- Binding partners, no direction known: CANX [HPRD, MPPI; PMID 9528938]; GIPC1 [HPRD, Lit-BM-17; PMID 14507927]; STAT1 [KEGG]

Intercellular roles and location: adhesion, cell adhesion, cell surface, ecm, extracellular, intracellular, plasma membrane, plasma membrane transmembrane, receptor, transmembrane

Target: LHCGR
Identifier: P22888
Protein name: Lutropin-choriogonadotropic hormone receptor